Reaction: uridine (MNXM1103104) + GTP (MNXM1103553) = GDP (MNXM1103285) + UMP (MNXM1104823) + H(+) (MNXM1)
Mass and charge balanced.
Compounds:
- uridine (MNXM1103104; chebi:16704), C9H12N2O6, charge 0, SMILES O=C1C=CN([C@@H]2O[C@H](CO)[C@@H](O)[C@H]2O)C(=O)N1
- GTP (MNXM1103553; chebi:37565), C10H12N5O14P3, charge -4, SMILES NC1=NC2=C(N=CN2[C@@H]2O[C@H](COP(=O)([O-])OP(=O)([O-])OP(=O)([O-])[O-])[C@@H](O)[C@H]2O)C(=O)N1
- GDP (MNXM1103285; chebi:58189), C10H12N5O11P2, charge -3, SMILES NC1=NC2=C(N=CN2[C@@H]2O[C@H](COP(=O)([O-])OP(=O)([O-])[O-])[C@@H](O)[C@H]2O)C(=O)N1
- UMP (MNXM1104823; chebi:57865), C9H11N2O9P, charge -2, SMILES O=C1C=CN([C@@H]2O[C@H](COP(=O)([O-])[O-])[C@@H](O)[C@H]2O)C(=O)N1
- H(+) (MNXM1; mnx:PROTON), H, charge 1, SMILES [H+]

The same reaction in each source database:
- BiGG: GDP C10H12N5O11P2 + H+ + UMP C9H11N2O9P = GTP C10H12N5O14P3 + Uridine
- BiGG: GDP C10H12N5O11P2 + UMP C9H11N2O9P = GTP C10H12N5O14P3 + Uridine
- KEGG: GTP + Uridine <=> GDP + UMP
- MetaCyc: uridine + GTP => H+ + UMP + GDP
- Rhea: uridine + GTP = UMP + GDP + H(+)
- ModelSEED: GTP + Uridine = GDP + H+ + UMP
- VMH: GTP + Uridine => h + GDP + UMP
- VMH: GTP + Uridine => h + UMP + GDP

Names: Uridine kinase (GTP:Uridine); GTP:uridine 5'-phosphotransferase; R00968; uridine kinase (GTP:Uridine); URKI-RXN.d; URKI-RXN.e; URKI-RXN.n; uridine/cytidine kinase
EC numbers: 2.7.1.48 (uridine/cytidine kinase)
Source identifiers: BiGG URIK2, BiGG URIK2_1, KEGG R00968, MetaCyc URKI-RXN, Rhea 27650, ModelSEED rxn00713, ModelSEED rxn33201, ModelSEED rxn38832, ModelSEED rxn38833, VMH HMR_5301, VMH URIK2
MetaNetX MNXR188988
